icariin
Danio rerio, Comparative Toxicogenomics Database, MeSH C056599

Icariin results in increased expression of mRNA:
- nkx2.4b, tg (PMID 37898232)

Icariin results in decreased expression of mRNA:
- dio1 (PMID 37898232)

Effects on cell and tissue processes:
- icariin affects embryonic body morphogenesis, in Embryo, Nonmammalian (PMID 37898232)
- icariin results in decreased hatching, in Embryo, Nonmammalian (PMID 37898232)
- icariin results in increased negative regulation of locomotion involved in locomotory behavior, in Embryo, Nonmammalian (PMID 37898232)
- [icariin affects thyroid hormone generation] which results in increased abundance of Thyroxine, in Embryo, Nonmammalian (PMID 37898232)
